Pathway figure: Biosynthesis of sphingolipids in S
Paper: Differential Regulation of Ceramide Synthase Components LAC1 and LAG1 in Saccharomyces cerevisiae. Marcin Kolaczkowski, et al. Eukaryot Cell. 2004 Aug;3(4):880-892. PMC500886, FIG. 1
Possible Homo sapiens genes, matched automatically to the figure's text: MIP

Caption: Biosynthesis of sphingolipids in S. cerevisiae. A simplified diagram listing key steps in sphingolipid synthesis is shown. Proteins known to be involved at each step are listed by genetic designation. Gene products that are responsive to Pdr pathway regulation are indicated in bold italics.
